Pathway figure: Novel roles of Src in cancer cell epithelial-to-mesenchymal transition, vascular permeability, microinvasion and metastasis
Paper: Novel roles of Src in cancer cell epithelial-to-mesenchymal transition, vascular permeability, microinvasion and metastasis. Ami Patel, et al. Life Sci. ;157:52-61. PMC4956571, F4
Text mining of the figure suggests these Mus musculus genes: Sh3, Ptpa, Sh2

Caption: Integrin αvβ3 a receptor for extracellular matrix proteins on bone metastatic tumor cells bind to osteopontin expressed by bone stromal cells causing activation of FAK, which recruits other signaling molecules including c-Src. C-Src enhances proliferation and survival through JNK pathway by phosphorylating CAS in addition to the recruitment of BMDCs by phosphorylating integrin β3. [FAK, focal adhesion kinase; CAS, Crk-associated substrate; BMDC, bone marrow derived cells]
